Gene cluster studied by experiment.
Organism: uncultured bacterium
Genome: LT674126, 646-31612
Loci: SIP56342.1-SIP56366.1
Evidence: fosmid library screen, enzyme activity assay, thin layer chromatography
PMID: 28091525

Genes in order:

SIP56342.1, 647-1024 (+): transporter, TC 1.A.43.1.1
SIP56343.1, 1038-1706 (+): Pentapeptide repeats (8 copies)
SIP56344.1, 1773-3062 (+): Enolase
SIP56345.1, 3166-5409 (-): CAZyme, GH3
SIP56346.1, 5421-6713 (-): CAZyme, GH158
SIP56347.1, 6803-7747 (-): CAZyme, GH16_3
SIP56348.1, 7833-8009 (-): hypothetical protein
SIP56349.1, 8115-9710 (-): SusD family protein
SIP56350.1, 9729-12881 (-): transporter, TC 1.B.14.6.1
SIP56351.1, 13172-16123 (-): transcription factor, GerE
SIP56352.1, 16820-17365 (+): hypothetical protein
SIP56353.1, 17421-18374 (+): CAZyme, GT2
SIP56354.1, 18377-18862 (+): hypothetical protein
SIP56355.1, 18816-19598 (+): hypothetical protein
SIP56356.1, 19606-20184 (+): transporter, TC 2.A.107.1.2
SIP56357.1, 20211-21227 (+): Thiamine biosynthesis lipoprotein ApbE precursor
SIP56358.1, 21249-21617 (-): transporter, TC 2.A.7.34.3
SIP56359.1, 21639-22388 (-): tRNA 2-thiocytidine biosynthesis protein TtcA
SIP56360.1, 22555-23985 (+): signal transduction protein, TPR_2
SIP56361.1, 23994-24464 (+): hypothetical protein
SIP56362.1, 24516-25517 (+): SigmaW regulon antibacterial
SIP56363.1, 25612-26490 (+): Purine nucleoside phosphorylase DeoD-type
SIP56364.1, 26770-28164 (+): tRNA modification GTPase MnmE
SIP56365.1, 28329-30029 (-): transcription factor, HTH_AraC,HTH_AraC,DBD-SUPERFAMILY + 0036286,DBD-SUPERFAMILY + 0035607
SIP56366.1, 30437-31612 (+): transporter, TC 2.A.1.36.3

Name of this entry: xylan degradation locus of uncultured bacterium (PUL0336).